MNXR192948: oxazoline synthase

Reaction: patellamide A precursor peptide (PatE) + 4 ATP = patellamide A precursor peptide containing azoline residues + 4 H(+) + 4 ADP + 4 phosphate
Mass and charge balanced.
Compounds:
- patellamide A precursor peptide (PatE) (MNXM1134065; metacycM:CPD-22789), C39H66N10O12S2*4, charge 0, SMILES [*]N[C@@H]([*])C(=O)N[C@H](C(=O)N[C@H](C(=O)N[C@H](C(=O)N[C@@H](CS)C(=O)N[C@H](C(=O)N[C@@H](CO)C(=O)N[C@H](C(=O)N[C@@H](CS)C(=O)N[C@@H]([*])C([*])=O)C(C)C)[C@@H](C)CC)C(C)C)[C@@H](C)O)[C@@H](C)CC
- ATP (MNXM3; chebi:30616), C10H12N5O13P3, charge -4, SMILES NC1=NC=NC2=C1N=CN2[C@@H]1O[C@H](COP(=O)([O-])OP(=O)([O-])OP(=O)([O-])[O-])[C@@H](O)[C@H]1O
- patellamide A precursor peptide containing azoline residues (MNXM1134066; metacycM:CPD-22791), C39H58N10O8S2*4, charge 0, SMILES [*]N[C@@H]([*])C(=O)N[C@H](C1=N[C@H](C(=O)N[C@H](C2=N[C@H](C(=O)N[C@H](C3=N[C@H](C(=O)N[C@H](C4=N[C@H](C(=O)N[C@@H]([*])C([*])=O)CS4)C(C)C)CO3)[C@@H](C)CC)CS2)C(C)C)[C@@H](C)O1)[C@@H](C)CC
- H(+) (MNXM1; mnx:PROTON), H, charge 1, SMILES [H+]
- ADP (MNXM40333; chebi:456216), C10H12N5O10P2, charge -3, SMILES NC1=NC=NC2=C1N=CN2[C@@H]1O[C@H](COP(=O)([O-])OP(=O)([O-])[O-])[C@@H](O)[C@H]1O
- phosphate (MNXM9; chebi:43474), HO4P, charge -2, SMILES [H]OP(=O)([O-])[O-]
EC numbers: 6.2.2.2 (oxazoline synthase)

The same reaction in each source database:
- MetaCyc RXN-21195: 4 ATP + patellamide A precursor peptide (PatE) => 4 ADP + 4 phosphate + patellamide A precursor peptide containing azoline residues + 4 H+
